Regulator: UFD1
Type: protein
Organism: Homo sapiens
Identifier: Q92890
Protein name: Ubiquitin recognition factor in ER-associated degradation protein 1

Targets:
UFD1 up-regulates the activity of AMFR by binding. PMID 17681147
UFD1 destabilizes CD4 by binding. PMID 20442859
UFD1 is a component of RQC complex (complex). PMID 28528489